Organism: Homo sapiens
Category: Metabolite Pathway / Drug Action

Summary:
Cangrelor, marketed as Kengreal or Kengrexal, is an antiplatelet drug that targets the P2Y12 receptor of platelets. It was developed as a derivative of ATP that is not enzymatically degraded by the cell. Cangrelor is already active, and is injected intravenously. Here, it binds to the P2Y purinoreceptor 12 on the surface of platelet cells, preventing ADP from binding to and activating it. Cangrelor prevents the activation of the Gi protein associated with the P2Y12 receptor from inactivating adenylate cyclase in the platelet, leading to a buildup of cAMP. This cAMP then activates calcium efflux pumps, preventing calcium buildup in the platelet, which would cause activation, and later, aggregation.

Proteins:
P2Y purinoceptor 12 (P2RY12, Q9H244); Adenylate cyclase

Genes in the diagram:
GNAI1, ADCY10

Compounds and other labels in the diagram:
Activation; Adenosine diphosphate; Calcium; Cangrelor; Magnesium; Protein

References:
PMID 26802900, PMID 26402735, PMID 11196645, PMID 11104774, PMID 11502873, PMID 11230166, PMID 14702039, PMID 12853948, PMID 11423534, PMID 11932268, PMID 12609998

Pathway: Cangrelor Action Pathway (SMP0121141, PW122421)